HSBP1 (heat shock factor binding protein 1)
Homo sapiens, CollecTRI2

Regulator class: transcription cofactor
Content: signed links from curated resources and from text mining of abstracts (ExTRI2); counts in brackets are statements of an increase or a decrease

Activated targets (12):
- AFP (alpha fetoprotein): ExTRI2; PMID 24380799
- ALDH3A1 (aldehyde dehydrogenase 3 family member A1): ExTRI2; PMID 24816843
- CD44 (CD44 molecule (IN blood group)): ExTRI2 (2 up, 0 down); PMID 24816843, 32398961
- CDH2 (cadherin 2): ExTRI2; PMID 32398961
- HSPB1 (heat shock protein family B (small) member 1): ExTRI2 (3 up, 0 down); PMID 35945269, 36792293
- NANOG (Nanog homeobox): ExTRI2; PMID 32398961
- PARP1 (poly(ADP-ribose) polymerase 1): ExTRI2; PMID 32398961
- PLAU (plasminogen activator, urokinase): ExTRI2; PMID 12724357
- POU5F1 (POU class 5 homeobox 1): ExTRI2; PMID 32398961
- PROM1 (prominin 1): ExTRI2; PMID 24816843
- SOX2 (SRY-box transcription factor 2): ExTRI2; PMID 24816843
- VIM (vimentin): ExTRI2; PMID 32398961

Repressed targets (4):
- CDH1 (cadherin 1): ExTRI2; PMID 32398961
- HSF1 (heat shock transcription factor 1): ExTRI2 (0 up, 2 down); PMID 9649501, 24380799
- HSPA1B (heat shock protein family A (Hsp70) member 1B): ExTRI2 (0 up, 4 down); PMID 16944601
- MMP1 (matrix metallopeptidase 1): ExTRI2; PMID 12724357
